# MSH2
Organism: Homo sapiens

Complexes listed under this subunit:
ERCC1-ERCC4-MSH2 complex: ERCC1, MSH2, ERCC4 [CORUM, Compleat; PMID 14706347]
MSH2-MLH1-PMS2 DNA-repair initiation complex: MLH1, MSH2, PMS2 [CORUM, Compleat; PMID 9469823]
MSH2-MSH3 complex: MSH3 x2, MSH2 x2 [CORUM, Compleat, ComplexPortal, PDB; PMID 8805365, 8805366, 14755292, 8942985; PDB:8raz, PDB:3thz, PDB:3thw, PDB:8rav, PDB:8omq, PDB:3thx, PDB:8raw, PDB:8rau]